Organism: Klebsiella pneumoniae subsp. pneumoniae (strain ATCC 700721 / MGH 78578)

Sub-pathway: S-methyl-5-thio-alpha-D-ribose 1-phosphate from S-methyl-5'-thioadenosine (hydrolase route)
Step 1 of 2: 5'-methylthioadenosine/S-adenosylhomocysteine nucleosidase, gene mtnN (KPN78578_01730), UniProt A6T4W3, EC 3.2.2.9
  S-adenosyl-L-homocysteine + H2O = S-(5-deoxy-D-ribos-5-yl)-L-homocysteine + adenine [RHEA:17805]
  S-methyl-5'-thioadenosine + H2O = 5-(methylsulfanyl)-D-ribose + adenine [RHEA:13617]
  5'-deoxyadenosine + H2O => 5-deoxy-D-ribose + adenine [RHEA:29859]
  Function: Catalyzes the irreversible cleavage of the glycosidic bond in both 5'-methylthioadenosine (MTA) and S-adenosylhomocysteine (SAH/AdoHcy) to adenine and the corresponding thioribose, 5'-methylthioribose and S-ribosylhomocysteine, respectively. Also cleaves 5'-deoxyadenosine, a toxic by-product of radical S-adenosylmethionine (SAM) enzymes, into 5-deoxyribose and adenine. Thus, is required for in vivo function of the radical SAM enzymes biotin synthase and lipoic acid synthase, that are inhibited by 5'-deoxyadenosine accumulation.
  Evidence for the pathway: by sequence model
Step 2 of 2: Methylthioribose kinase, gene mtnK (KPN78578_06150), UniProt A6T655, EC 2.7.1.100
  5-(methylsulfanyl)-D-ribose + ATP = 5-(methylsulfanyl)-alpha-D-ribose 1-phosphate + ADP + H(+) [RHEA:22312]
  Function: Catalyzes the phosphorylation of methylthioribose into methylthioribose-1-phosphate.
  Evidence for the pathway: by sequence model

Sub-pathway: L-methionine from S-methyl-5-thio-alpha-D-ribose 1-phosphate
Step 1 of 6: Methylthioribose-1-phosphate isomerase, gene mtnA (KPN78578_06160), UniProt A6T656, EC 5.3.1.23
  5-(methylsulfanyl)-alpha-D-ribose 1-phosphate = 5-(methylsulfanyl)-D-ribulose 1-phosphate [RHEA:19989]
  Evidence for the pathway: by sequence model
Step 2 of 6: Methylthioribulose-1-phosphate dehydratase, gene mtnB (KPN78578_06230), UniProt A6T663, EC 4.2.1.109
  5-(methylsulfanyl)-D-ribulose 1-phosphate = 5-methylsulfanyl-2,3-dioxopentyl phosphate + H2O [RHEA:15549]
  Cofactors: Zn(2+)
  Function: Catalyzes the dehydration of methylthioribulose-1-phosphate (MTRu-1-P) into 2,3-diketo-5-methylthiopentyl-1-phosphate (DK-MTP-1-P).
  Evidence for the pathway: by sequence model
Step 3 of 6: Enolase-phosphatase E1, gene mtnC (KPN78578_06330), UniProt A6T673, EC 3.1.3.77
  5-methylsulfanyl-2,3-dioxopentyl phosphate + H2O = 1,2-dihydroxy-5-(methylsulfanyl)pent-1-en-3-one + phosphate [RHEA:21700]
  Cofactors: Mg(2+)
  Evidence for the pathway: by sequence model
Step 4 of 6: Enolase-phosphatase E1, gene mtnC (KPN78578_06330), UniProt A6T673, EC 3.1.3.77
  5-methylsulfanyl-2,3-dioxopentyl phosphate + H2O = 1,2-dihydroxy-5-(methylsulfanyl)pent-1-en-3-one + phosphate [RHEA:21700]
  Cofactors: Mg(2+)
  Evidence for the pathway: by sequence model
Step 5 of 6: Acireductone dioxygenase, gene mtnD (KPN78578_06320), UniProt A6T672, EC 1.13.11.54, 1.13.11.53
  1,2-dihydroxy-5-(methylsulfanyl)pent-1-en-3-one + O2 = 3-(methylsulfanyl)propanoate + CO + formate + 2 H(+) [RHEA:14161]
  1,2-dihydroxy-5-(methylsulfanyl)pent-1-en-3-one + O2 = 4-methylsulfanyl-2-oxobutanoate + formate + 2 H(+) [RHEA:24504]
  Cofactors: Fe(2+), Ni(2+)
  Function: Catalyzes 2 different reactions between oxygen and the acireductone 1,2-dihydroxy-3-keto-5-methylthiopentene (DHK-MTPene) depending upon the metal bound in the active site. Fe-containing acireductone dioxygenase (Fe-ARD) produces formate and 2-keto-4-methylthiobutyrate (KMTB), the alpha-ketoacid precursor of methionine in the methionine recycle pathway. Ni-containing acireductone dioxygenase (Ni-ARD) produces methylthiopropionate, carbon monoxide and formate, and does not lie on the methionine recycle pathway.
  Evidence for the pathway: by sequence model

Pathway: L-methionine biosynthesis via salvage pathway (amino-acid biosynthesis) in Klebsiella pneumoniae subsp. pneumoniae (strain ATCC 700721 / MGH 78578).
